EC 2.7.1.186: mevalonate-3-phosphate 5-kinase

Reaction catalysed:
- (R)-3-phosphomevalonate + ATP = (R)-3,5-bisphosphomevalonate + ADP + H(+)
Class: Transferases (EC 2.-.-.-) > Transferring phosphorus-containing groups (EC 2.7.-.-) > Phosphotransferases with an alcohol group as acceptor (EC 2.7.1.-)
Rhea reactions: (R)-3-phosphomevalonate + ATP = (R)-3,5-bisphosphomevalonate + ADP + H(+) (RHEA:42888)
Pathways recorded on its proteins:
- Isoprenoid biosynthesis; isopentenyl diphosphate biosynthesis via mevalonate pathway (1)

Swiss-Prot proteins (1 in 1 organisms):
- Thermoplasma acidophilum (strain ATCC 25905 / DSM 1728 / JCM 9062 / NBRC 15155 / AMRC-C165): Ta0762 (Q9HK44)
